Cholesterol Metabolic Reprogramming in Cancer and Its Pharmacological Modulation as Therapeutic Strategy
Cholesterol Metabolic Reprogramming in Cancer and Its Pharmacological Modulation as Therapeutic Strategy. Isabella Giacomini, et al. Front Oncol. 2021;11:682911. PMC8181394, F2

Schematic representation of the main alterations in cholesterol metabolism pathway in tumors. Cancer cells are highly proliferative and therefore strongly dependent on cholesterol to sustain the high demand of substrates for membrane biosynthesis. Cancer cells increase their cholesterol demand by enhancing de novo biosynthesis (or exogenous uptake). Increased/overexpressed enzymes in cholesterol biosynthesis pathway are indicated with (↑). HMGCR, 3-hydroxy-3-methylglutaryl-CoA reductase; SQS, Squalene synthase; SQLE, Squalene epoxidase; ACAT1, Acetyl-CoA Acetyltransferase 1.

Automatic matches of the figure's words to Homo sapiens gene names (unchecked): SQLE, HMGCR, ACAT1
Automatic matches of the figure's words to Mus musculus gene names (unchecked): Sqle, Hmgcr, Acat1
